TWF1: pathway-derived functional interactions
Reactome functional interaction network. Organism: Homo sapiens.

- TWF1 is acted on by [activation] OTOG, OTOGL, STRC.
- TWF1 is functionally linked, without direction, to [same complex] CAPZA1, CAPZA2, CAPZB, CASK, CDH23, CIB2, CLIC5, EPB41L1, EPB41L3, EPS8, EPS8L2, ESPN, ESPNL, EZR, FSCN2, GRXCR1, GRXCR2, GSN, LHFPL5, MPP1, MSN, MYH9, MYO15A, MYO1C, MYO3A, MYO3B, MYO7A, PCDH15, PJVK, PLS1, RDX, RIPOR2, SPTAN1, SPTBN1, TMC1, TMC2, TMIE, TPRN, TRIOBP, TWF2, USH1C, USH1G, WHRN, XIRP2.